RHEA:45564: 2-epi-5-epi-valiolone epimerase

Enzyme classification: EC 5.1.3.33, 2-epi-5-epi-valiolone epimerase
Equation: 2-epi-5-epi-valiolone = 5-epi-valiolone
Left side:
- 2-epi-5-epi-valiolone: CHEBI:84187; formula C7H12O6, charge 0; SMILES O=C1C[C@@](O)(CO)[C@@H](O)[C@H](O)[C@@H]1O
Right side:
- 5-epi-valiolone: CHEBI:84361; formula C7H12O6, charge 0; SMILES O=C1C[C@@](O)(CO)[C@@H](O)[C@H](O)[C@H]1O
Reaction SMILES (left to right): O=C1C[C@@](O)(CO)[C@@H](O)[C@H](O)[C@@H]1O>>O=C1C[C@@](O)(CO)[C@@H](O)[C@H](O)[C@H]1O
Status: approved, chemically balanced.
Cross-references: MetaCyc RXN-9141; KEGG R11079

Enzymes curated in Swiss-Prot (1 proteins, 1 organisms):
- Actinomyces sp: cetB, 2-epi-5-epi-valiolone epimerase (A1YPR3; experimental; PMID:19101977)

Literature: PMID:19101977
